S-adenosyl-L-methionine biosynthesis in Trichodesmium erythraeum (strain IMS101)

Class: Amino-acid biosynthesis

Sub-pathway: S-adenosyl-L-methionine from L-methionine
Step 1 of 1: S-adenosylmethionine synthase, gene metK (Tery_4661), UniProt Q10VU5, EC 2.5.1.6
  L-methionine + ATP + H2O = S-adenosyl-L-methionine + phosphate + diphosphate [RHEA:21080]
  Cofactors: Mg(2+), K(+)
  Location: Cytoplasm
  Evidence for the pathway: by sequence model
